FEV (FEV (ETS oncogene family))
Signalling relations curated in SPIKE. Organism: Homo sapiens.

- Member of: ETS TFs (family)